Category: Membranoproliferative Glomerulonephritis, Type II
Organism: Homo sapiens
Source: DisGeNet, disease

Members (6):
- ALB, C1QA, CFH, CFHR1, PON1, TSLP